Deeply Branching Thermophilic Bacterium with an Ancient Acetyl-CoA Pathway Dominates a Subsurface Ecosystem
A Deeply Branching Thermophilic Bacterium with an Ancient Acetyl-CoA Pathway Dominates a Subsurface Ecosystem. Hideto Takami, et al. PLoS One. 2012;7(1):e30559. PMC3267732, F4

Arrows indicate metabolic flows. Grey-dashed lines represent reactions for missing genes. The cytoplasmic membrane is indicated in light blue. Out of eight genes constructing V-ATPase2, two genes are likely hidden in the contig gap because OP4C001 is truncated at the end of contig. NAR, nitrate reductase; SDH, succinate dehydrogenase; Rieske, Rieske 2Fe-2S protein; Cytb, cytochrome b; c, cytochrome c; COX, cytochrome c oxidase; Mvh, methylviologen non-reducing hydrogenase; Hdr, heterodisulfide reductase; Rnf, electron transport complex; Fdox/Fdred, ferredoxin, oxidized and reduced form; Fdh, formate dehydrogenase; MetF, methylenetetrahydrofolate reductase; FolD, methylenetetrahydrofolate dehydrogenase; AcsE, methyltetrahydrofolate∶corrinoid/iron-sulfur protein methyltransferase; Acs, acetyl-CoA synthetase; Pgi, phosphoglucose isomerase ; Fbp, fructose-1,6-bisphosphatase I; PfkA, 6-phosphofructokinase; TpiA, triose phosphate isomerase; Gap, glyceraldehyde 3-phosphate dehydrogenase; Pgk, phosphoglycerate kinase; Gpm, phosphoglyceromutase; Eno, enolase; Pyk, pyruvate kinase; Pps, phosphoenolpyruvate synthase; Pdh, pyruvate dehydrogenase; Por, pyruvate ferredoxin oxidoreductase; GltA, citrate synthase; Acn, aconitase; Icd, isocitrate dehydrogenase; Oor, 2-oxoglutarate ferredoxin oxidoreductase; Fum, fumarase; Mdh, malate dehydrogenase; Pck, phosphoenolpyruvate carboxykinase (ATP); Pyc, pyruvate carboxylase; MaeB, malic enzyme; Ppe, ribulose phosphate 3-epimerase; RpiB, allose-6-phosphate isomerase/ribose-5-phosphate isomerase B; Tkt, transketolase; TalB, transaldolase B; Pi, phosphate; Q/QH2, quinone pool, oxidized and reduced form; ABC, ABC transporter; CAP2, monovalent cation∶proton antiporter-2 family; Trk, K+ transporter family; ZIP, zinc-iron permease family; DASS, divalent anion∶Na+ symporter family; MFS, major facilitator family; CDF, cation diffusion facilitator family; P-ATPase, P-type ATPase superfamily; ArsB, arsenite-antimonite efflux family.

Text mining of the figure suggests these Homo sapiens genes: RPE, TKT, POR
